FOCAD (Homo sapiens): relations recorded in Comparative Toxicogenomics Database

FOCAD is affected by (-)-epigallocatechin 3-gallate [PMID 22079256]; 2,3,7,8-tetrachlorodibenzodioxine [PMID 21632981, 32109520]; acrolein [PMID 32699268]; all-trans-retinoic acid [PMID 33167477]; alpha-pinene [PMID 32699268]; aristolochic acid A [PMID 33212167]; benzo[a]pyrene [PMID 20064835, 21632981, 22316170, 26238291]; calcitriol [PMID 16002434]; cisplatin [PMID 19561079]; cyclosporin A [PMID 20106945, 25562108]; doxorubicin [PMID 29803840]; ivermectin [PMID 32959892]; menadione [PMID 20044591]; methylmercury chloride [PMID 28001369]; ozone [PMID 32699268]; potassium chromate [PMID 22079256]; sodium arsenite [PMID 30528433, 34032870]; temozolomide [PMID 31758290]; testosterone [PMID 33359661]; valproic acid [PMID 25979313]; volatile organic compound [PMID 32699268].